Ifi35: innate immunity interactions
Curated in InnateDB. Organism: Mus musculus.

- Irf8 interacts with Ifi35 (physical association; Ifi35 dna). chromatin immunoprecipitation array, macrophage, ascites, PMID 21731497